Factor V Leiden
KEGG variant 2153v1, Homo sapiens
Type: 
Gene: F5  coagulation factor V preproprotein

[Variations]
- mutation R534Q; ClinVar: 642; dbSNP: rs6025

[References]
- Bertina RM et al. Mutation in blood coagulation factor V associated with resistance to activated protein C. Nature 369:64-7 (1994) PMID:8164741
